Maltose
KEGG compound C00208
Also called: Malt sugar; alpha-D-Glucopyranosyl-(1->4)-D-glucopyranose

Properties
* Formula: C12H22O11
* Exact mass: 342.1162
* Mol weight: 342.30

Reactions
* Maltose + H2O <=> 2 D-Glucose (R00028, EC 3.2.1.20)
* 2 D-Glucose 1-phosphate + H2O <=> Maltose + 2 Orthophosphate (R00957, EC 2.4.1.139)
* Maltose + Orthophosphate <=> D-Glucose + beta-D-Glucose 1-phosphate (R01555, EC 2.4.1.8)
* Acetyl-CoA + Maltose <=> CoA + Acetyl-maltose (R01556, EC 2.3.1.79)
* Maltose <=> alpha,alpha-Trehalose (R01557, EC 5.4.99.16)
* Starch <=> Dextrin + Maltose (R02112, EC 3.2.1.1, 3.2.1.133)
* Protein N(pi)-phospho-L-histidine + Maltose <=> Protein histidine + Maltose 6'-phosphate (R04111, EC 2.7.1.208)
* Amylose + n D-Glucose <=> n Maltose (R05196, EC 2.4.1.25)
* ATP + Maltose <=> ADP + alpha-Maltose 1-phosphate (R09945, EC 2.7.1.175)
* Maltose 6'-phosphate + H2O <=> Maltose + Orthophosphate (R10486, EC 3.1.3.90)
* Maltodextrin + H2O <=> Maltose (R11262, EC 3.2.1.1, 3.2.1.133)

Pathways
* Starch and sucrose metabolism (map00500)
* Metabolic pathways (map01100)
* Biosynthesis of secondary metabolites (map01110)
* ABC transporters (map02010)
* Bacterial chemotaxis (map02030)
* Phosphotransferase system (PTS) (map02060)
* Taste transduction (map04742)
* Carbohydrate digestion and absorption (map04973)

Classification
* Compounds with biological roles > Carbohydrates > Oligosaccharides > Disaccharides

Comment
* Same as: D00044 G00275

Cross-references
* CAS: 69-79-4
* PubChem: 3508
* ChEBI: 17306
* KNApSAcK: C00001140
* PDB-CCD: MAL[PDBj] N9S[PDBj]
* NIKKAJI: J4.871B
